# deoxyribodipyrimidine photo-lyase
EC 4.1.99.3
Class: Lyases > Carbon-carbon lyases > Other carbon-carbon lyases
Systematic name: deoxyribocyclobutadipyrimidine pyrimidine-lyase
Also called: photoreactivating enzyme; DNA photolyase; DNA-photoreactivating enzyme; DNA cyclobutane dipyrimidine photolyase; DNA photolyase; deoxyribonucleic photolyase; deoxyribodipyrimidine photolyase; photolyase; PRE; PhrB photolyase; deoxyribonucleic cyclobutane dipyrimidine photolyase; phr A photolyase; dipyrimidine photolyase (photosensitive); deoxyribonucleate pyrimidine dimer lyase (photosensitive)

[Reaction]
cyclobutadipyrimidine (in DNA) = 2 pyrimidine residues (in DNA)

[Reactions in KEGG]
Cyclobutadipyrimidine <=> 2 Pyrimidine 5'-deoxynucleotide (R00034)
Thymine dimer <=> Two thymine residues (in DNA) (R08765)

[Substrates]
cyclobutadipyrimidine (in DNA)

[Products]
pyrimidine residues (in DNA)

[Comment]
A flavoprotein (FAD), containing a second chromophore group. The enzyme catalyses the reactivation by light of irradiated DNA. A similar reactivation of irradiated RNA is probably due to a separate enzyme.

[Orthologs]
deoxyribodipyrimidine photo-lyase (phr, PHR1, K01669): budding yeast PHR1; Arabidopsis PHR1; E. coli phr

[History]
EC 4.1.99.3 created 1972

[References]
Eker AP and Fichtinger-Schepman AM. Studies on a DNA photoreactivating enzyme from Streptomyces griseus. II. Purification of the enzyme. Biochim Biophys Acta 378:54-63 (1975) PMID:804322
Sancar GB et al. Action mechanism of Escherichia coli DNA photolyase. I. Formation of the enzyme-substrate complex. J Biol Chem 262:478-85 (1987) PMID:3539939
Setlow JK and Bollum FJ. The minimum size of the substrate for yeast photoreactivating enzyme. Biochim Biophys Acta 157:233-7 (1968) PMID:5649902
